Pathway figure: Bruton tyrosine kinase inhibitors in B-cell lymphoma: beyond the antitumour effect
Paper: Bruton tyrosine kinase inhibitors in B-cell lymphoma: beyond the antitumour effect. Haoran Wang, et al. Exp Hematol Oncol. 2022;11:60. PMC9493169, F4
Text mining of the figure suggests these Homo sapiens genes: NLRP3, TLR7, BTK, MYD88, IL1B, CCL2, CXCR2
Text mining of the figure suggests these Mus musculus genes: Nlrp3, Tlr7, Btk, Myd88, Ccl2, Cxcr2

Caption: When SARS-CoV2 enters the respiratory tract and causes an infection, alveolar macrophages may engulf viral particles or cellular debris. Viral single-stranded RNA (ssRNA) binds to Toll-like receptor7/8 (TLR7/8) and then activates Bruton tyrosine kinase (BTK) and myeloid differentiation primary response 88 (MYD88). For one thing, activation of the BTK-dependent nuclear factor kappa B (NF-κB) pathway leads to the production of a series of pro-inflammatory factors and chemokines, which are called cytokine storms. Among these, IL-8 can recruit more neutrophils in the late phase of severe coronavirus disease 2019(COVID-19 infection. BTKi can inhibit TLR-dependent NF-κB signaling pathway, thereby preventing cytokine production. For another, during severe COVID-19, the accumulated NLR family pyrin domain containing 3(NLRP3)inflammasome is phosphorylated by BTK, thus promoting its oligomerization and assembly into an inflammasome (pro-IL-1β to mature IL-1β). BTKis inhibit inflammasome-mediated process
